# Axin1-Dvl1-Gsk3b-Frat1 complex

Organism: Mus musculus
Source: CORUM
Cell line: COS-7 cells
Purification: anti tag coimmunoprecipitation
Reference: PMID 10428961

Wnt may promote the disintegration of the Axin-Dvl-Gsk-Frat1 complex.

Subunits (4):
- Dvl1 (dishevelled segment polarity protein 1): Segment polarity protein dishevelled homolog DVL-1
- Gsk3b (glycogen synthase kinase 3 beta): Glycogen synthase kinase-3 beta
- Frat1 (frequently rearranged in advanced T cell lymphomas): Proto-oncogene FRAT1
- Axin1 (axin 1): Axin-1

Functions: Wnt signaling pathway
